Collagen degradation (part 2 of 3)

Organism: Homo sapiens
Source: Reactome R-HSA-1442490; GO: collagen catabolic process (GO:0030574)

Parent pathway: Degradation of the extracellular matrix

Steps, following the curated links (steps without a link are placed after those that make their inputs), 34 in all:

24. Collagen type IX degradation by MMP3,13
Equation: Collagen type IX → Cleaved collagen type IX
Location: extracellular region
Enzyme or catalyst: MMP3,13, metalloendopeptidase activity (EC 3.4.24.-)
Type IX collagen interacts covalently with type II collagen fibril surfaces, suggesting that it represents a macromolecular bridge between fibrils and other cartilage matrix components (Eyre et al. 1987, Olsen 1997). Degradation of type IX (and type II) collagen is seen at the onset of inflammatory arthritis (Kojima et al. 2001).
Collagen type IX is cleaved by MMP3 (Okada et al. 1989, Eyre et al. 1991, Wu et al. 1991) and MMP13 (Knauper et al. 1997).
Where:
  Collagen type IX = complex of Collagen alpha-2(IX) chains, Collagen alpha-3(IX) chains, Collagen alpha-1(IX) chains
  Collagen alpha-2(IX) chains = any of 3x4Hyp-3Hyp-GalHyl-COL9A2, 3x4Hyp-3Hyp-5Hyl-COL9A2, 3x4Hyp-3Hyp-GlcGalHyl-COL9A2, 3x4Hyp-3Hyp-COL9A2, 3x4Hyp-GalHyl-COL9A2, 3x4Hyp-5Hyl-COL9A2, 3x4Hyp-GlcGalHyl-COL9A2, 3x4Hyp-COL9A2, GalHyl-COL9A2, 5Hyl-COL9A2, COL9A2, GlcGalHyl-COL9A2
  3x4Hyp-3Hyp-GalHyl-COL9A2: with 3 x (2S,4R)-4-hydroxyproline, (2S,3S)-3-hydroxyproline, O5-galactosyl-L-hydroxylysine
  3x4Hyp-3Hyp-5Hyl-COL9A2: with 3 x (2S,4R)-4-hydroxyproline, (2S,3S)-3-hydroxyproline, (2S,5R)-5-hydroxylysine
  3x4Hyp-3Hyp-GlcGalHyl-COL9A2: with 3 x (2S,4R)-4-hydroxyproline, (2S,3S)-3-hydroxyproline, O5-glucosylgalactosyl-L-hydroxylysine
  3x4Hyp-3Hyp-COL9A2: with 3 x (2S,4R)-4-hydroxyproline, (2S,3S)-3-hydroxyproline
  3x4Hyp-GalHyl-COL9A2: with 3 x (2S,4R)-4-hydroxyproline, O5-galactosyl-L-hydroxylysine
  3x4Hyp-5Hyl-COL9A2: with 3 x (2S,4R)-4-hydroxyproline, (2S,5R)-5-hydroxylysine
  3x4Hyp-GlcGalHyl-COL9A2: with 3 x (2S,4R)-4-hydroxyproline, O5-glucosylgalactosyl-L-hydroxylysine
  3x4Hyp-COL9A2: with 3 x (2S,4R)-4-hydroxyproline
  GalHyl-COL9A2: with O5-galactosyl-L-hydroxylysine
  5Hyl-COL9A2: with (2S,5R)-5-hydroxylysine
  GlcGalHyl-COL9A2: with O5-glucosylgalactosyl-L-hydroxylysine
  Collagen alpha-3(IX) chains = any of 3x4Hyp-3Hyp-GalHyl-COL9A3, 3x4Hyp-3Hyp-5Hyl-COL9A3, 3x4Hyp-3Hyp-GlcGalHyl-COL9A3, 3Hyp-4Hyp-COL9A3, 3x4Hyp-GalHyl-COL9A3, 3x4Hyp-5Hyl-COL9A3, 3x4Hyp-GlcGalHyl-COL9A3, 3x4Hyp-COL9A3, GalHyl-COL9A3, 5Hyl-COL9A3, COL9A3, GlcGalHyl-COL9A3
  3x4Hyp-3Hyp-GalHyl-COL9A3: with (2S,3S)-3-hydroxyproline, 3 x (2S,4R)-4-hydroxyproline, O5-galactosyl-L-hydroxylysine
  3x4Hyp-3Hyp-5Hyl-COL9A3: with (2S,3S)-3-hydroxyproline, 3 x (2S,4R)-4-hydroxyproline, (2S,5R)-5-hydroxylysine
  3x4Hyp-3Hyp-GlcGalHyl-COL9A3: with (2S,3S)-3-hydroxyproline, 3 x (2S,4R)-4-hydroxyproline, O5-glucosylgalactosyl-L-hydroxylysine
  3Hyp-4Hyp-COL9A3: with (2S,4R)-4-hydroxyproline, (2S,3S)-3-hydroxyproline
  3x4Hyp-GalHyl-COL9A3: with 3 x (2S,4R)-4-hydroxyproline, O5-galactosyl-L-hydroxylysine
  3x4Hyp-5Hyl-COL9A3: with 3 x (2S,4R)-4-hydroxyproline, (2S,5R)-5-hydroxylysine
  3x4Hyp-GlcGalHyl-COL9A3: with 3 x (2S,4R)-4-hydroxyproline, O5-glucosylgalactosyl-L-hydroxylysine
  3x4Hyp-COL9A3: with 3 x (2S,4R)-4-hydroxyproline
  GalHyl-COL9A3: with O5-galactosyl-L-hydroxylysine
  5Hyl-COL9A3: with (2S,5R)-5-hydroxylysine
  GlcGalHyl-COL9A3: with O5-glucosylgalactosyl-L-hydroxylysine
  Collagen alpha-1(IX) chains = any of 3x4Hyp-3Hyp-GalHyl-COL9A1, 3x4Hyp-3Hyp-5Hyl-COL9A1, 3x4Hyp-3Hyp-GlcGalHyl-COL9A1, 3x4Hyp-3Hyp-COL9A1, 3x4Hyp-GalHyl-COL9A1, 3x4Hyp-5Hyl-COL9A1, 3x4Hyp-GlcGalHyl-COL9A1, 3x4Hyp-COL9A1, GalHyl-COL9A1, 5Hyl-COL9A1, COL9A1, GlcGalHyl-COL9A1
  3x4Hyp-3Hyp-GalHyl-COL9A1: with 3 x (2S,4R)-4-hydroxyproline, (2S,3S)-3-hydroxyproline, O5-galactosyl-L-hydroxylysine
  3x4Hyp-3Hyp-5Hyl-COL9A1: with 3 x (2S,4R)-4-hydroxyproline, (2S,3S)-3-hydroxyproline, (2S,5R)-5-hydroxylysine
  3x4Hyp-3Hyp-GlcGalHyl-COL9A1: with 3 x (2S,4R)-4-hydroxyproline, (2S,3S)-3-hydroxyproline, O5-glucosylgalactosyl-L-hydroxylysine
  3x4Hyp-3Hyp-COL9A1: with 3 x (2S,4R)-4-hydroxyproline, (2S,3S)-3-hydroxyproline
  3x4Hyp-GalHyl-COL9A1: with 3 x (2S,4R)-4-hydroxyproline, O5-galactosyl-L-hydroxylysine
  3x4Hyp-5Hyl-COL9A1: with 3 x (2S,4R)-4-hydroxyproline, (2S,5R)-5-hydroxylysine
  3x4Hyp-GlcGalHyl-COL9A1: with 3 x (2S,4R)-4-hydroxyproline, O5-glucosylgalactosyl-L-hydroxylysine
  3x4Hyp-COL9A1: with 3 x (2S,4R)-4-hydroxyproline
  GalHyl-COL9A1: with O5-galactosyl-L-hydroxylysine
  5Hyl-COL9A1: with (2S,5R)-5-hydroxylysine
  GlcGalHyl-COL9A1: with O5-glucosylgalactosyl-L-hydroxylysine
  Cleaved collagen type IX = complex of Cleaved collagen alpha-1(IX) chains, Cleaved collagen alpha-3(IX) chains, Cleaved collagen alpha-2(IX) chains
  Cleaved collagen alpha-1(IX) chains = any of 3x4Hyp-3Hyp-GalHyl-COL9A1(24-?), 3x4Hyp-3Hyp-5Hyl-COL9A1(24-?), 3x4Hyp-3Hyp-GlcGalHyl-COL9A1(24-?), 3x4Hyp-3Hyp-COL9A1(24-?), 3x4Hyp-GalHyl-COL9A1(24-?), 3x4Hyp-5Hyl-COL9A1(24-?), 3x4Hyp-GlcGalHyl-COL9A1(24-?), 3x4Hyp-COL9A1(24-?), GalHyl-COL9A1(24-?), 5Hyl-COL9A1(24-?), COL9A1(24-?), GlcGalHyl-COL9A1(24-?), 3x4Hyp-3Hyp-GalHyl-COL9A1(?-921), 3x4Hyp-3Hyp-5Hyl-COL9A1(?-921), 3x4Hyp-3Hyp-GlcGalHyl-COL9A1(?-921), 3x4Hyp-3Hyp-COL9A1(?-921), 3x4Hyp-GalHyl-COL9A1(?-921), 3x4Hyp-5Hyl-COL9A1(?-921), 3x4Hyp-GlcGalHyl-COL9A1(?-921), 3x4Hyp-COL9A1(?-921), GalHyl-COL9A1(?-921), 5Hyl-COL9A1(?-921), COL9A1(?-921), GlcGalHyl-COL9A1(?-921)
  3x4Hyp-3Hyp-GalHyl-COL9A1(24-?): with 3 x (2S,4R)-4-hydroxyproline, (2S,3S)-3-hydroxyproline, O5-galactosyl-L-hydroxylysine
  3x4Hyp-3Hyp-5Hyl-COL9A1(24-?): with 3 x (2S,4R)-4-hydroxyproline, (2S,3S)-3-hydroxyproline, (2S,5R)-5-hydroxylysine
  3x4Hyp-3Hyp-GlcGalHyl-COL9A1(24-?): with 3 x (2S,4R)-4-hydroxyproline, (2S,3S)-3-hydroxyproline, O5-glucosylgalactosyl-L-hydroxylysine
  3x4Hyp-3Hyp-COL9A1(24-?): with 3 x (2S,4R)-4-hydroxyproline, (2S,3S)-3-hydroxyproline
  3x4Hyp-GalHyl-COL9A1(24-?): with 3 x (2S,4R)-4-hydroxyproline, O5-galactosyl-L-hydroxylysine
  3x4Hyp-5Hyl-COL9A1(24-?): with 3 x (2S,4R)-4-hydroxyproline, (2S,5R)-5-hydroxylysine
  3x4Hyp-GlcGalHyl-COL9A1(24-?): with 3 x (2S,4R)-4-hydroxyproline, O5-glucosylgalactosyl-L-hydroxylysine
  3x4Hyp-COL9A1(24-?): with 3 x (2S,4R)-4-hydroxyproline
  GalHyl-COL9A1(24-?): with O5-galactosyl-L-hydroxylysine
  5Hyl-COL9A1(24-?): with (2S,5R)-5-hydroxylysine
  GlcGalHyl-COL9A1(24-?): with O5-glucosylgalactosyl-L-hydroxylysine
  3x4Hyp-3Hyp-GalHyl-COL9A1(?-921): with 3 x (2S,4R)-4-hydroxyproline, (2S,3S)-3-hydroxyproline, O5-galactosyl-L-hydroxylysine
  3x4Hyp-3Hyp-5Hyl-COL9A1(?-921): with 3 x (2S,4R)-4-hydroxyproline, (2S,3S)-3-hydroxyproline, (2S,5R)-5-hydroxylysine
  3x4Hyp-3Hyp-GlcGalHyl-COL9A1(?-921): with 3 x (2S,4R)-4-hydroxyproline, (2S,3S)-3-hydroxyproline, O5-glucosylgalactosyl-L-hydroxylysine
  3x4Hyp-3Hyp-COL9A1(?-921): with 3 x (2S,4R)-4-hydroxyproline, (2S,3S)-3-hydroxyproline
  3x4Hyp-GalHyl-COL9A1(?-921): with 3 x (2S,4R)-4-hydroxyproline, O5-galactosyl-L-hydroxylysine
  3x4Hyp-5Hyl-COL9A1(?-921): with 3 x (2S,4R)-4-hydroxyproline, (2S,5R)-5-hydroxylysine
  3x4Hyp-GlcGalHyl-COL9A1(?-921): with 3 x (2S,4R)-4-hydroxyproline, O5-glucosylgalactosyl-L-hydroxylysine
  3x4Hyp-COL9A1(?-921): with 3 x (2S,4R)-4-hydroxyproline
  GalHyl-COL9A1(?-921): with O5-galactosyl-L-hydroxylysine
  5Hyl-COL9A1(?-921): with (2S,5R)-5-hydroxylysine
  GlcGalHyl-COL9A1(?-921): with O5-glucosylgalactosyl-L-hydroxylysine
  Cleaved collagen alpha-3(IX) chains = any of 3x4Hyp-3Hyp-GalHyl-COL9A3(26-?), 3x4Hyp-3Hyp-5Hyl-COL9A3(26-?), 3x4Hyp-3Hyp-GlcGalHyl-COL9A3(26-?), 3Hyp-4Hyp-COL9A3(26-?), 3x4Hyp-GalHyl-COL9A3(26-?), 3x4Hyp-5Hyl-COL9A3(26-?), 3x4Hyp-GlcGalHyl-COL9A3(26-?), 3x4Hyp-COL9A3(26-?), GalHyl-COL9A3(26-?), COL9A3(26-?), GlcGalHyl-COL9A3(26-?), 3x4Hyp-3Hyp-GalHyl-COL9A3(?-684), 3x4Hyp-3Hyp-5Hyl-COL9A3(?-684), 3x4Hyp-3Hyp-GlcGalHyl-COL9A3(?-684), 3Hyp-4Hyp-COL9A3(?-684), 3x4Hyp-GalHyl-COL9A3(?-684), 3x4Hyp-5Hyl-COL9A3(?-684), 3x4Hyp-GlcGalHyl-COL9A3(?-684), 3x4Hyp-COL9A3(?-684), GalHyl-COL9A3(?-684), COL9A3(?-684), GlcGalHyl-COL9A3(?-684)
  3x4Hyp-3Hyp-GalHyl-COL9A3(26-?): with (2S,3S)-3-hydroxyproline, 3 x (2S,4R)-4-hydroxyproline, O5-galactosyl-L-hydroxylysine
  3x4Hyp-3Hyp-5Hyl-COL9A3(26-?): with (2S,3S)-3-hydroxyproline, 3 x (2S,4R)-4-hydroxyproline, (2S,5R)-5-hydroxylysine
  3x4Hyp-3Hyp-GlcGalHyl-COL9A3(26-?): with (2S,3S)-3-hydroxyproline, 3 x (2S,4R)-4-hydroxyproline, O5-glucosylgalactosyl-L-hydroxylysine
  3Hyp-4Hyp-COL9A3(26-?): with (2S,4R)-4-hydroxyproline, (2S,3S)-3-hydroxyproline
  3x4Hyp-GalHyl-COL9A3(26-?): with 3 x (2S,4R)-4-hydroxyproline, O5-galactosyl-L-hydroxylysine
  3x4Hyp-5Hyl-COL9A3(26-?): with 3 x (2S,4R)-4-hydroxyproline, (2S,5R)-5-hydroxylysine
  3x4Hyp-GlcGalHyl-COL9A3(26-?): with 3 x (2S,4R)-4-hydroxyproline, O5-glucosylgalactosyl-L-hydroxylysine
  3x4Hyp-COL9A3(26-?): with 3 x (2S,4R)-4-hydroxyproline
  GalHyl-COL9A3(26-?): with O5-galactosyl-L-hydroxylysine
  GlcGalHyl-COL9A3(26-?): with O5-glucosylgalactosyl-L-hydroxylysine
  3x4Hyp-3Hyp-GalHyl-COL9A3(?-684): with (2S,3S)-3-hydroxyproline, 3 x (2S,4R)-4-hydroxyproline, O5-galactosyl-L-hydroxylysine
  3x4Hyp-3Hyp-5Hyl-COL9A3(?-684): with (2S,3S)-3-hydroxyproline, 3 x (2S,4R)-4-hydroxyproline, (2S,5R)-5-hydroxylysine
  3x4Hyp-3Hyp-GlcGalHyl-COL9A3(?-684): with (2S,3S)-3-hydroxyproline, 3 x (2S,4R)-4-hydroxyproline, O5-glucosylgalactosyl-L-hydroxylysine
  3Hyp-4Hyp-COL9A3(?-684): with (2S,4R)-4-hydroxyproline, (2S,3S)-3-hydroxyproline
  3x4Hyp-GalHyl-COL9A3(?-684): with 3 x (2S,4R)-4-hydroxyproline, O5-galactosyl-L-hydroxylysine
  3x4Hyp-5Hyl-COL9A3(?-684): with 3 x (2S,4R)-4-hydroxyproline, (2S,5R)-5-hydroxylysine
  3x4Hyp-GlcGalHyl-COL9A3(?-684): with 3 x (2S,4R)-4-hydroxyproline, O5-glucosylgalactosyl-L-hydroxylysine
  3x4Hyp-COL9A3(?-684): with 3 x (2S,4R)-4-hydroxyproline
  GalHyl-COL9A3(?-684): with O5-galactosyl-L-hydroxylysine
  GlcGalHyl-COL9A3(?-684): with O5-glucosylgalactosyl-L-hydroxylysine
  Cleaved collagen alpha-2(IX) chains = any of 3x4Hyp-3Hyp-GalHyl-COL9A2(24-?), 3x4Hyp-3Hyp-5Hyl-COL9A2(24-?), 3x4Hyp-3Hyp-GlcGalHyl-COL9A2(24-?), 3x4Hyp-3Hyp-COL9A2(24-?), 3x4Hyp-GalHyl-COL9A2(24-?), 3x4Hyp-5Hyl-COL9A2(24-?), 3x4Hyp-GlcGalHyl-COL9A2(24-?), 3x4Hyp-COL9A2(24-?), GalHyl-COL9A2(24-?), 5Hyl-COL9A2(24-?), COL9A2(24-?), GlcGalHyl-COL9A2(24-?), 3x4Hyp-3Hyp-GalHyl-COL9A2(?-689), 3x4Hyp-3Hyp-5Hyl-COL9A2(?-689), 3x4Hyp-3Hyp-GlcGalHyl-COL9A2(?-689), 3x4Hyp-3Hyp-COL9A2(?-689), 3x4Hyp-GalHyl-COL9A2(?-689), 3x4Hyp-5Hyl-COL9A2(?-689), 3x4Hyp-GlcGalHyl-COL9A2(?-689), 3x4Hyp-COL9A2(?-689), GalHyl-COL9A2(?-689), 5Hyl-COL9A2(?-689), COL9A2(?-689), GlcGalHyl-COL9A2(?-689)
  3x4Hyp-3Hyp-GalHyl-COL9A2(24-?): with 3 x (2S,4R)-4-hydroxyproline, (2S,3S)-3-hydroxyproline, O5-galactosyl-L-hydroxylysine
  3x4Hyp-3Hyp-5Hyl-COL9A2(24-?): with 3 x (2S,4R)-4-hydroxyproline, (2S,3S)-3-hydroxyproline, (2S,5R)-5-hydroxylysine
  3x4Hyp-3Hyp-GlcGalHyl-COL9A2(24-?): with 3 x (2S,4R)-4-hydroxyproline, (2S,3S)-3-hydroxyproline, O5-glucosylgalactosyl-L-hydroxylysine
  3x4Hyp-3Hyp-COL9A2(24-?): with 3 x (2S,4R)-4-hydroxyproline, (2S,3S)-3-hydroxyproline
  3x4Hyp-GalHyl-COL9A2(24-?): with 3 x (2S,4R)-4-hydroxyproline, O5-galactosyl-L-hydroxylysine
  3x4Hyp-5Hyl-COL9A2(24-?): with 3 x (2S,4R)-4-hydroxyproline, (2S,5R)-5-hydroxylysine
  3x4Hyp-GlcGalHyl-COL9A2(24-?): with 3 x (2S,4R)-4-hydroxyproline, O5-glucosylgalactosyl-L-hydroxylysine
  3x4Hyp-COL9A2(24-?): with 3 x (2S,4R)-4-hydroxyproline
  GalHyl-COL9A2(24-?): with O5-galactosyl-L-hydroxylysine
  5Hyl-COL9A2(24-?): with (2S,5R)-5-hydroxylysine
  GlcGalHyl-COL9A2(24-?): with O5-glucosylgalactosyl-L-hydroxylysine
  3x4Hyp-3Hyp-GalHyl-COL9A2(?-689): with 3 x (2S,4R)-4-hydroxyproline, (2S,3S)-3-hydroxyproline, O5-galactosyl-L-hydroxylysine
  3x4Hyp-3Hyp-5Hyl-COL9A2(?-689): with 3 x (2S,4R)-4-hydroxyproline, (2S,3S)-3-hydroxyproline, (2S,5R)-5-hydroxylysine
  3x4Hyp-3Hyp-GlcGalHyl-COL9A2(?-689): with 3 x (2S,4R)-4-hydroxyproline, (2S,3S)-3-hydroxyproline, O5-glucosylgalactosyl-L-hydroxylysine
  3x4Hyp-3Hyp-COL9A2(?-689): with 3 x (2S,4R)-4-hydroxyproline, (2S,3S)-3-hydroxyproline
  3x4Hyp-GalHyl-COL9A2(?-689): with 3 x (2S,4R)-4-hydroxyproline, O5-galactosyl-L-hydroxylysine
  3x4Hyp-5Hyl-COL9A2(?-689): with 3 x (2S,4R)-4-hydroxyproline, (2S,5R)-5-hydroxylysine
  3x4Hyp-GlcGalHyl-COL9A2(?-689): with 3 x (2S,4R)-4-hydroxyproline, O5-glucosylgalactosyl-L-hydroxylysine
  3x4Hyp-COL9A2(?-689): with 3 x (2S,4R)-4-hydroxyproline
  GalHyl-COL9A2(?-689): with O5-galactosyl-L-hydroxylysine
  5Hyl-COL9A2(?-689): with (2S,5R)-5-hydroxylysine
  GlcGalHyl-COL9A2(?-689): with O5-glucosylgalactosyl-L-hydroxylysine
  MMP3,13 = any of MMP13, MMP3(100-477)
Evidence (PubMed): 2920840, 11212149, 2027130, 3609327, 2005102, 9363632, 9065415
Next: step 26, step 27

25. Collagen type X degradation by MMP1,2
Equation: Collagen type X fibril → Cleaved collagen type X fibril
Location: extracellular region
Enzyme or catalyst: MMP1,2, metalloendopeptidase activity (EC 3.4.24.-)
Collagen X is thought to form extended hexagonal networks (Kwan et al. 1991, Jacenko et al. 2001). It's distribution is limited to regions of hypertrophic cartilage destined for degradation during endochondral ossification (Schmid & Conrad 1982). It is also found in areas of surface fibrillation and osteophyte formation during the development of osteoarthritic lesions in articular cartilage (von der Mark et al. 1992). In Timp3 knockout mice type X collagen was observed mostly in areas of articular cartilage that stained strongly for collagen cleavage products, suggesting that deposition of type X collagen might be a damage repair mechanism (Sahebjam et al. 2007). Mutations in the gene COL10A1 are associated with Schmid/Japanese type metaphyseal chondrodysplasia (SMCD) (Warman et al. 1993, Ho et al. 2007, Woelfle et al. 2011).
Type X collagen is degraded by MMP1 (Schmid et al. 1986, Welgus et al. 1990, Cole et al. 1993), MMP2 (Cole et al. 1993, Welgus et al. 1990), MMP3 (Wu et al. 1991), MMP13 (Knauper et al. 1997) and neutrophil elastase (Kittelberger et al. 1992).
Where:
  MMP1,2 = any of MMP1(100-469), MMP2(110-660)
Evidence (PubMed): 2166034, 8220429, 9065415, 1860888, 8405676, 21360259, 7118949, 17328064, 11733375, 3005323, 1622419, 2005102, 1515454, 17403716
Next: step 26, step 27

26. Gelatin degradation by MMP1, 2, 3, 7, 8, 9, 12, 13
Equation: Cleaved collagen fibrils → (degraded)
Location: extracellular region
Enzyme or catalyst: MMP1-3, 7-9, 12, 13, metalloendopeptidase activity
Gelatin is formed when collagen becomes partly or completely uncoiled when compared with the regular triple helix structure of fibrillar collagen. In vivo, once collagens are initially cleaved into clasical 3/4 and 1/4 fragments (by collagenases) they rapidly denature at body temperature and are degraded by gelatinases and other nonspecific tissue proteinases (Chung et al. 2004) to a semi-solid colloid gel. MMP2 and MMP9 are the major gelatinases (Collier et al. 1988, Wilhelm et al. 1989) often referred to respectively as Gelatinase A and Gelatinase B (Murphy & Crabbe 1995). However many other MMPs have gelatinase activity, including MMP1 (Murphy et al. 1982, Isaksen & Fagerhol 2001, Chung et al. 2004), MMP3 (Chin et al. 1985, Isaksen & Fagerhol 2001), MMP7 (Isaksen & Fagerhol 2001), MMP8 (Isaksen & Fagerhol 2001) MMP10 (Sanches-Lopez et al. 1993), MMP12 (Chandler et al. 1996), MMP13 (Knäuper et al. 1993, Isaksen & Fagerhol 2001), MMP16 (Shofuda et al. 1997), MMP17 (Wang et al. 1999), MMP18 (Spinucci et al. 1988), MMP19 (Stracke et al. 2000) and MMP22 (Yang & Kurkinen 1998).
Where:
  Cleaved collagen fibrils = any of Cleaved collagen type I fibril, Cleaved collagen type II fibril, Cleaved collagen type III fibril, Cleaved collagen type VII fibril, Cleaved collagen type VIII fibril, Cleaved collagen type X fibril, Cleaved collagen type XI fibril, Cleaved collagen type IV networks
  Cleaved collagen type IV networks = any of Cleaved collagen type IV alpha1.alpha1.alpha2 network, Cleaved collagen type IV alpha3.alpha4.alpha5 network, Cleaved collagen type IV alpha1.alpha2.alpha5.alpha6 network
  MMP1-3, 7-9, 12, 13 = any of MMP1(100-469), MMP12, MMP13, MMP2(110-660), MMP3(100-477), MMP7(95-267), MMP8, MMP9(107-707)
Evidence (PubMed): 2995374, 8463259, 6285893, 11577169, 2551898, 15257288, 8576151, 7674939, 8920930, 2845110, 10551873, 2834383, 9092507, 9651395, 10809722

27. Gelatin degradation by MMP19
Equation: Cleaved collagen fibrils → (degraded)
Location: extracellular region
Enzyme or catalyst: MMP19, metalloendopeptidase activity
Gelatin is formed when collagen becomes partly or completely uncoiled when compared with the regular triple helix structure of fibrillar collagen. In vivo, once collagens are initially cleaved into clasical 3/4 and 1/4 fragments (by collagenases) they rapidly denature at body temperature and are degraded by gelatinases and other nonspecific tissue proteinases (Chung et al. 2004) to a semi-solid colloid gel. MMP2 and MMP9 are the major gelatinases (Collier et al. 1988, Wilhelm et al. 1989) often referred to respectively as Gelatinase A and Gelatinase B (Murphy & Crabbe 1995). However many other MMPs have gelatinase activity, including MMP1 (Murphy et al. 1982, Isaksen & Fagerhol 2001, Chung et al. 2004), MMP3 (Chin et al. 1985, Isaksen & Fagerhol 2001), MMP7 (Isaksen & Fagerhol 2001), MMP8 (Isaksen & Fagerhol 2001) MMP10 (Sanches-Lopez et al. 1993), MMP12 (Chandler et al. 1996), MMP13 (Knäuper et al. 1993, Isaksen & Fagerhol 2001), MMP16 (Shofuda et al. 1997), MMP17 (Wang et al. 1999), MMP18 (Spinucci et al. 1988), MMP19 (Stracke et al. 2000) and MMP22 (Yang & Kurkinen 1998).
Evidence (PubMed): 2995374, 6285893, 8463259, 11577169, 2551898, 15257288, 8576151, 7674939, 8920930, 2845110, 10551873, 2834383, 9092507, 9651395, 10809722

28. Collagen type XXIII ectodomain shedding
Equation: Collagen type XXIII [plasma membrane] → 3 Collagen alpha-1(XXIII) ectodomains [extracellular region] + Cleaved collagen type XXIII [plasma membrane]
Enzyme or catalyst: Furin [plasma membrane], serine-type endopeptidase activity (EC 3.4.21.-)
Collagen type XXIII is a type II transmembrane collagen with a relatively small ectodomain. It exists in a membrane-bound form and a shed form, cleaved by furin (Veit et al. 2007). Both forms can bind alpha2beta1 integrin via the ectodomain, stimulating the formation of focal adhesion plaques (Veit et al. 2011).
Where:
  Collagen type XXIII = complex of 3 Collagen alpha-1(XXIII) chains
  Collagen alpha-1(XXIII) chains = any of 3x4Hyp-3Hyp-GalHyl-COL23A1, 3x4Hyp-3Hyp-5Hyl-COL23A1, 3x4Hyp-3Hyp-GlcGalHyl-COL23A1, 3x4Hyp-3Hyp-COL23A1, 3x4Hyp-GalHyl-COL23A1, 3x4Hyp-5Hyl-COL23A1, 3x4Hyp-GlcGalHyl-COL23A1, 3x4Hyp-COL23A1, GalHyl-COL23A1, 5Hyl-COL23A1, COL23A1, GlcGalHyl-COL23A1
  3x4Hyp-3Hyp-GalHyl-COL23A1: with 3 x (2S,4R)-4-hydroxyproline, (2S,3S)-3-hydroxyproline, O5-galactosyl-L-hydroxylysine
  3x4Hyp-3Hyp-5Hyl-COL23A1: with 3 x (2S,4R)-4-hydroxyproline, (2S,3S)-3-hydroxyproline, (2S,5R)-5-hydroxylysine
  3x4Hyp-3Hyp-GlcGalHyl-COL23A1: with 3 x (2S,4R)-4-hydroxyproline, (2S,3S)-3-hydroxyproline, O5-glucosylgalactosyl-L-hydroxylysine
  3x4Hyp-3Hyp-COL23A1: with 3 x (2S,4R)-4-hydroxyproline, (2S,3S)-3-hydroxyproline
  3x4Hyp-GalHyl-COL23A1: with 3 x (2S,4R)-4-hydroxyproline, O5-galactosyl-L-hydroxylysine
  3x4Hyp-5Hyl-COL23A1: with 3 x (2S,4R)-4-hydroxyproline, (2S,5R)-5-hydroxylysine
  3x4Hyp-GlcGalHyl-COL23A1: with 3 x (2S,4R)-4-hydroxyproline, O5-glucosylgalactosyl-L-hydroxylysine
  3x4Hyp-COL23A1: with 3 x (2S,4R)-4-hydroxyproline
  GalHyl-COL23A1: with O5-galactosyl-L-hydroxylysine
  5Hyl-COL23A1: with (2S,5R)-5-hydroxylysine
  GlcGalHyl-COL23A1: with O5-glucosylgalactosyl-L-hydroxylysine
  Collagen alpha-1(XXIII) ectodomains = any of 3x4Hyp-3Hyp-GalHyl-COL23A1(?-540), 3x4Hyp-3Hyp-5Hyl-COL23A1(?-540), 3x4Hyp-3Hyp-GlcGalHyl-COL23A1(?-540), 3x4Hyp-3Hyp-COL23A1(?-540), 3x4Hyp-GalHyl-COL23A1(?-540), 3x4Hyp-5Hyl-COL23A1(?-540), 3x4Hyp-GlcGalHyl-COL23A1(?-540), 3x4Hyp-COL23A1(?-540), GalHyl-COL23A1(?-540), 5Hyl-COL23A1(?-540), COL23A1(?-540), GlcGalHyl-COL23A1(?-540)
  3x4Hyp-3Hyp-GalHyl-COL23A1(?-540): with 3 x (2S,4R)-4-hydroxyproline, (2S,3S)-3-hydroxyproline, O5-galactosyl-L-hydroxylysine
  3x4Hyp-3Hyp-5Hyl-COL23A1(?-540): with 3 x (2S,4R)-4-hydroxyproline, (2S,3S)-3-hydroxyproline, (2S,5R)-5-hydroxylysine
  3x4Hyp-3Hyp-GlcGalHyl-COL23A1(?-540): with 3 x (2S,4R)-4-hydroxyproline, (2S,3S)-3-hydroxyproline, O5-glucosylgalactosyl-L-hydroxylysine
  3x4Hyp-3Hyp-COL23A1(?-540): with 3 x (2S,4R)-4-hydroxyproline, (2S,3S)-3-hydroxyproline
  3x4Hyp-GalHyl-COL23A1(?-540): with 3 x (2S,4R)-4-hydroxyproline, O5-galactosyl-L-hydroxylysine
  3x4Hyp-5Hyl-COL23A1(?-540): with 3 x (2S,4R)-4-hydroxyproline, (2S,5R)-5-hydroxylysine
  3x4Hyp-GlcGalHyl-COL23A1(?-540): with 3 x (2S,4R)-4-hydroxyproline, O5-glucosylgalactosyl-L-hydroxylysine
  3x4Hyp-COL23A1(?-540): with 3 x (2S,4R)-4-hydroxyproline
  GalHyl-COL23A1(?-540): with O5-galactosyl-L-hydroxylysine
  5Hyl-COL23A1(?-540): with (2S,5R)-5-hydroxylysine
  GlcGalHyl-COL23A1(?-540): with O5-glucosylgalactosyl-L-hydroxylysine
  Cleaved collagen type XXIII = complex of 3 Collagen alpha-1(XXIII) transmembrane regions
  Collagen alpha-1(XXIII) transmembrane regions = any of 3x4Hyp-3Hyp-GalHyl-COL23A1(1-?), 3x4Hyp-3Hyp-5Hyl-COL23A1(1-?), 3x4Hyp-3Hyp-GlcGalHyl-COL23A1(1-?), 3x4Hyp-3Hyp-COL23A1(1-?), 3x4Hyp-GalHyl-COL23A1(1-?), 3x4Hyp-5Hyl-COL23A1(1-?), 3x4Hyp-GlcGalHyl-COL23A1(1-?), 3x4Hyp-COL23A1(1-?), GalHyl-COL23A1(1-?), 5Hyl-COL23A1(1-?), COL23A1(1-?), GlcGalHyl-COL23A1(1-?)
  3x4Hyp-3Hyp-GalHyl-COL23A1(1-?): with 3 x (2S,4R)-4-hydroxyproline, (2S,3S)-3-hydroxyproline, O5-galactosyl-L-hydroxylysine
  3x4Hyp-3Hyp-5Hyl-COL23A1(1-?): with 3 x (2S,4R)-4-hydroxyproline, (2S,3S)-3-hydroxyproline, (2S,5R)-5-hydroxylysine
  3x4Hyp-3Hyp-GlcGalHyl-COL23A1(1-?): with 3 x (2S,4R)-4-hydroxyproline, (2S,3S)-3-hydroxyproline, O5-glucosylgalactosyl-L-hydroxylysine
  3x4Hyp-3Hyp-COL23A1(1-?): with 3 x (2S,4R)-4-hydroxyproline, (2S,3S)-3-hydroxyproline
  3x4Hyp-GalHyl-COL23A1(1-?): with 3 x (2S,4R)-4-hydroxyproline, O5-galactosyl-L-hydroxylysine
  3x4Hyp-5Hyl-COL23A1(1-?): with 3 x (2S,4R)-4-hydroxyproline, (2S,5R)-5-hydroxylysine
  3x4Hyp-GlcGalHyl-COL23A1(1-?): with 3 x (2S,4R)-4-hydroxyproline, O5-glucosylgalactosyl-L-hydroxylysine
  3x4Hyp-COL23A1(1-?): with 3 x (2S,4R)-4-hydroxyproline
  GalHyl-COL23A1(1-?): with O5-galactosyl-L-hydroxylysine
  5Hyl-COL23A1(1-?): with (2S,5R)-5-hydroxylysine
  GlcGalHyl-COL23A1(1-?): with O5-glucosylgalactosyl-L-hydroxylysine
Evidence (PubMed): 17627939, 21652699

29. Collagen type XIX degradation
Equation: Collagen type XIX → (degraded)
Location: extracellular region
Collagen type XIX is a FACIT (fibril-associated collagens with interrupted triple helix) collagen family member (Inoguchi et al. 1995) with a large non-collagenous N terminal domain that can self-assemble into higher order structures that are stabilized by intermolecular disulfide cross-links. Collagen type XIX is the least abundant collagen so far purified, comprising ?10-6% of dry weight in human umbilical cord (Myers et al. 2003). It is found in the basement membrane (BM) of normal human tissues. In developing embryos it is transiently expressed in certain muscular tissues and brain areas. Due to this localized expression, it is thought to be involved in the formation of specialized BM zones (Sumiyoshi et al. 2001). Collagen XIX is lost early in the development of invasive tumours, prior to penetration and eventual dissolution of the epithelial BM (Amenta et al. 2003). The NC1 domain of type XIX collagen exerts antitumor activity (Ramont et al. 2007).
Where:
  Collagen type XIX = complex of 3 Collagen alpha-1(XIX) chains
  Collagen alpha-1(XIX) chains = any of 3x4Hyp-3Hyp-GalHyl-COL19A1, 3x4Hyp-3Hyp-5Hyl-COL19A1, 3x4Hyp-3Hyp-GlcGalHyl-COL19A1, 3x4Hyp-3Hyp-COL19A1, 3x4Hyp-GalHyl-COL19A1, 3x4Hyp-5Hyl-COL19A1, 3x4Hyp-GlcGalHyl-COL19A1, 3x4Hyp-COL19A1, GalHyl-COL19A1, 5Hyl-COL19A1, COL19A1, GlcGalHyl-COL19A1
  3x4Hyp-3Hyp-GalHyl-COL19A1: with 3 x (2S,4R)-4-hydroxyproline, (2S,3S)-3-hydroxyproline, O5-galactosyl-L-hydroxylysine
  3x4Hyp-3Hyp-5Hyl-COL19A1: with 3 x (2S,4R)-4-hydroxyproline, (2S,3S)-3-hydroxyproline, (2S,5R)-5-hydroxylysine
  3x4Hyp-3Hyp-GlcGalHyl-COL19A1: with 3 x (2S,4R)-4-hydroxyproline, (2S,3S)-3-hydroxyproline, O5-glucosylgalactosyl-L-hydroxylysine
  3x4Hyp-3Hyp-COL19A1: with 3 x (2S,4R)-4-hydroxyproline, (2S,3S)-3-hydroxyproline
  3x4Hyp-GalHyl-COL19A1: with 3 x (2S,4R)-4-hydroxyproline, O5-galactosyl-L-hydroxylysine
  3x4Hyp-5Hyl-COL19A1: with 3 x (2S,4R)-4-hydroxyproline, (2S,5R)-5-hydroxylysine
  3x4Hyp-GlcGalHyl-COL19A1: with 3 x (2S,4R)-4-hydroxyproline, O5-glucosylgalactosyl-L-hydroxylysine
  3x4Hyp-COL19A1: with 3 x (2S,4R)-4-hydroxyproline
  GalHyl-COL19A1: with O5-galactosyl-L-hydroxylysine
  5Hyl-COL19A1: with (2S,5R)-5-hydroxylysine
  GlcGalHyl-COL19A1: with O5-glucosylgalactosyl-L-hydroxylysine
Evidence (PubMed): 17308049, 12788917, 7775380, 11169848, 12579531

30. Collagen type XVII ectodomain shedding
Equation: Collagen type XVII [plasma membrane] → Cleaved collagen type XVII [plasma membrane] + 3 Collagen alpha-1(XVII) ectodomains [extracellular region]
Enzyme or catalyst: Collagen type XVII sheddases [plasma membrane], serine-type endopeptidase activity (EC 3.4.21.-)
Collagen type XVII, identified as the 180-kDa bullous pemphigoid antigen or BP180, is a transmembrane protein forming a family with collagen type XIII. It is an important structural component of hemidesmosomes, complexes found in the dermal-epidermal basement membrane zone that mediate adhesion of keratinocytes to the underlying membrane (Franzke et al. 2005). The intracellular ligands of collagen XVII include Beta 4-integrins, plectin and BP230 in the hemidesmosomal plaque (Koster et al. 2003). Extracellular ligands include alpha 6-integrin and laminin-5 in anchoring filaments (Hopkinson et al. 1995, Tasanen et al. 2004). Mutations in the human collagen XVII gene COL17A1 lead to diminished epidermal adhesion and skin blistering in response to minimal shearing forces, a disorder called junctional epidermolysis bullosa (JEB).
A soluble ectodomain form of collagen type XVII referred to as LAD-1 is generated by proteolytic processing of the full length form (Hirako et al. 1988, Schäcke et al. 1998). Collagen XVII has a furin consensus sequence but is cleaved by proteinases of the ADAM family rather than furin convertases. ADAM-17 (TACE) appears to be the major physiologically-relevant sheddase for collagen XVII, though ADAM-9 and -10 may substitute (Franzke et al. 2002). These proteinases are activated by furin (Franzke et al. 2005).
Where:
  Collagen type XVII = complex of 3 Collagen alpha-1(XVII) chains
  Collagen alpha-1(XVII) chains = any of 3x4Hyp-3Hyp-GalHyl-COL17A1(1-1497), 3x4Hyp-3Hyp-5Hyl-COL17A1(1-1497), 3x4Hyp-3Hyp-GlcGalHyl-COL17A1(1-1497), 3x4Hyp-3Hyp-COL17A1(1-1497), 3x4Hyp-GalHyl-COL17A1(1-1497), 3x4Hyp-5Hyl-COL17A1(1-1497), 3x4Hyp-GlcGalHyl-COL17A1(1-1497), 3x4Hyp-COL17A1(1-1497), GalHyl-COL17A1(1-1497), 5Hyl-COL17A1(1-1497), COL17A1(1-1497), GlcGalHyl-COL17A1(1-1497)
  3x4Hyp-3Hyp-GalHyl-COL17A1(1-1497): with 3 x (2S,4R)-4-hydroxyproline, (2S,3S)-3-hydroxyproline, O5-galactosyl-L-hydroxylysine
  3x4Hyp-3Hyp-5Hyl-COL17A1(1-1497): with 3 x (2S,4R)-4-hydroxyproline, (2S,3S)-3-hydroxyproline, (2S,5R)-5-hydroxylysine
  3x4Hyp-3Hyp-GlcGalHyl-COL17A1(1-1497): with 3 x (2S,4R)-4-hydroxyproline, (2S,3S)-3-hydroxyproline, O5-glucosylgalactosyl-L-hydroxylysine
  3x4Hyp-3Hyp-COL17A1(1-1497): with 3 x (2S,4R)-4-hydroxyproline, (2S,3S)-3-hydroxyproline
  3x4Hyp-GalHyl-COL17A1(1-1497): with 3 x (2S,4R)-4-hydroxyproline, O5-galactosyl-L-hydroxylysine
  3x4Hyp-5Hyl-COL17A1(1-1497): with 3 x (2S,4R)-4-hydroxyproline, (2S,5R)-5-hydroxylysine
  3x4Hyp-GlcGalHyl-COL17A1(1-1497): with 3 x (2S,4R)-4-hydroxyproline, O5-glucosylgalactosyl-L-hydroxylysine
  3x4Hyp-COL17A1(1-1497): with 3 x (2S,4R)-4-hydroxyproline
  GalHyl-COL17A1(1-1497): with O5-galactosyl-L-hydroxylysine
  5Hyl-COL17A1(1-1497): with (2S,5R)-5-hydroxylysine
  GlcGalHyl-COL17A1(1-1497): with O5-glucosylgalactosyl-L-hydroxylysine
  Cleaved collagen type XVII = complex of 3 Collagen alpha-1(XVII) transmembrane regions
  Collagen alpha-1(XVII) transmembrane regions = any of 3x4Hyp-3Hyp-GalHyl-COL17A1(1-?), 3x4Hyp-3Hyp-5Hyl-COL17A1(1-?), 3x4Hyp-3Hyp-GlcGalHyl-COL17A1(1-?), 3x4Hyp-3Hyp-COL17A1(1-?), 3x4Hyp-GalHyl-COL17A1(1-?), 3x4Hyp-5Hyl-COL17A1(1-?), 3x4Hyp-GlcGalHyl-COL17A1(1-?), 3x4Hyp-COL17A1(1-?), GalHyl-COL17A1(1-?), 5Hyl-COL17A1(1-?), COL17A1(1-?), GlcGalHyl-COL17A1(1-?)
  3x4Hyp-3Hyp-GalHyl-COL17A1(1-?): with 3 x (2S,4R)-4-hydroxyproline, (2S,3S)-3-hydroxyproline, O5-galactosyl-L-hydroxylysine
  3x4Hyp-3Hyp-5Hyl-COL17A1(1-?): with 3 x (2S,4R)-4-hydroxyproline, (2S,3S)-3-hydroxyproline, (2S,5R)-5-hydroxylysine
  3x4Hyp-3Hyp-GlcGalHyl-COL17A1(1-?): with 3 x (2S,4R)-4-hydroxyproline, (2S,3S)-3-hydroxyproline, O5-glucosylgalactosyl-L-hydroxylysine
  3x4Hyp-3Hyp-COL17A1(1-?): with 3 x (2S,4R)-4-hydroxyproline, (2S,3S)-3-hydroxyproline
  3x4Hyp-GalHyl-COL17A1(1-?): with 3 x (2S,4R)-4-hydroxyproline, O5-galactosyl-L-hydroxylysine
  3x4Hyp-5Hyl-COL17A1(1-?): with 3 x (2S,4R)-4-hydroxyproline, (2S,5R)-5-hydroxylysine
  3x4Hyp-GlcGalHyl-COL17A1(1-?): with 3 x (2S,4R)-4-hydroxyproline, O5-glucosylgalactosyl-L-hydroxylysine
  3x4Hyp-COL17A1(1-?): with 3 x (2S,4R)-4-hydroxyproline
  GalHyl-COL17A1(1-?): with O5-galactosyl-L-hydroxylysine
  5Hyl-COL17A1(1-?): with (2S,5R)-5-hydroxylysine
  GlcGalHyl-COL17A1(1-?): with O5-glucosylgalactosyl-L-hydroxylysine
  Collagen alpha-1(XVII) ectodomains = any of 3x4Hyp-3Hyp-GalHyl-COL17A1(?-1497), 3x4Hyp-3Hyp-5Hyl-COL17A1(?-1497), 3x4Hyp-3Hyp-GlcGalHyl-COL17A1(?-1497), 3x4Hyp-3Hyp-COL17A1(?-1497), 3x4Hyp-GalHyl-COL17A1(?-1497), 3x4Hyp-5Hyl-COL17A1(?-1497), 3x4Hyp-GlcGalHyl-COL17A1(?-1497), 3x4Hyp-COL17A1(?-1497), GalHyl-COL17A1(?-1497), 5Hyl-COL17A1(?-1497), COL17A1(?-1497), GlcGalHyl-COL17A1(?-1497)
  3x4Hyp-3Hyp-GalHyl-COL17A1(?-1497): with 3 x (2S,4R)-4-hydroxyproline, (2S,3S)-3-hydroxyproline, O5-galactosyl-L-hydroxylysine
  3x4Hyp-3Hyp-5Hyl-COL17A1(?-1497): with 3 x (2S,4R)-4-hydroxyproline, (2S,3S)-3-hydroxyproline, (2S,5R)-5-hydroxylysine
  3x4Hyp-3Hyp-GlcGalHyl-COL17A1(?-1497): with 3 x (2S,4R)-4-hydroxyproline, (2S,3S)-3-hydroxyproline, O5-glucosylgalactosyl-L-hydroxylysine
  3x4Hyp-3Hyp-COL17A1(?-1497): with 3 x (2S,4R)-4-hydroxyproline, (2S,3S)-3-hydroxyproline
  3x4Hyp-GalHyl-COL17A1(?-1497): with 3 x (2S,4R)-4-hydroxyproline, O5-galactosyl-L-hydroxylysine
  3x4Hyp-5Hyl-COL17A1(?-1497): with 3 x (2S,4R)-4-hydroxyproline, (2S,5R)-5-hydroxylysine
  3x4Hyp-GlcGalHyl-COL17A1(?-1497): with 3 x (2S,4R)-4-hydroxyproline, O5-glucosylgalactosyl-L-hydroxylysine
  3x4Hyp-COL17A1(?-1497): with 3 x (2S,4R)-4-hydroxyproline
  GalHyl-COL17A1(?-1497): with O5-galactosyl-L-hydroxylysine
  5Hyl-COL17A1(?-1497): with (2S,5R)-5-hydroxylysine
  GlcGalHyl-COL17A1(?-1497): with O5-glucosylgalactosyl-L-hydroxylysine
  Collagen type XVII sheddases = any of ADAM17(215-824), ADAM10, ADAM9
Evidence (PubMed): 9748270, 12356719, 15561712, 12482924, 7790367, 15161638, 9545306

31. Collagen type XV restin release
Equation: Collagen type XV multimer → Cleaved collagen type XV multimer + 3 Endostatin-XV
Location: extracellular region
Collagens type XV and XVIII are closely related non-fibrillar collagens that define the multiplexin (multiple triple helix domains with interruptions) subfamily of collagens. Both are homotrimers characterized by highly interrupted collagenous domains flanked by large globular domains with attached glycosaminoglycan chains. Collagen XV is localized in the outermost layer of the basement membrane (BM) and in the fibrillar matrix. Collagen type XV is the only collagen able to self-assemble into higher-order cruciform structures with intermolecular binding sites (Myers et al. 2007). The interaction is mediated by interactions between triple helical regions (Hurskainen et al. 2010). It is predominantly located in the basement membranes of microvessels, and cardiac and skeletal myocytes (Hägg et al. 1997), where it binds basement membrane and microfibrillar components such as fibulin-2, nidogen-2, vitronectin, laminin, and fibronectin (Sasaki et al. 2000, Hurskainen et al. 2010). It may form a bridge between fibrillar collagens and the basement membrane (Amenta et al. 2005), acting as a molecular shock absorber to stabilize and enhance resilience to compressive and expansive forces (Myers et al. 2007). Lack of Collagen type XV in Col15a1-null mice resulted in increased permeability and impaired microvascular hemodynamics, distinct early-onset and age-dependent defects in heart structure and function, a poorly organized fibrillar collagen matrix with marked interstitial deposition of nonfibrillar protein aggregates, increased tissue stiffness, and irregularly organized cardiomyocytes (Rasi et al. 2010a). Col15a1 knockout also leads to loosely packed axons in C-fibers and polyaxonal myelination. Simultaneous knockout with laminin alpha-4 leads to severely impaired radial sorting and myelination (Rasi et al. 2010b).
The C-terminal non-collagenous region of collagen type XV is known as restin because it resembles endostatin, having antiangiogenic effects (Ramchandran et al. 1999, Sasaki et al. 2000).
Where:
  Endostatin-XV = any of 3x4Hyp-3Hyp-GalHyl-COL15A1(1212-1388), 3x4Hyp-3Hyp-5Hyl-COL15A1(1212-1388), 3x4Hyp-3Hyp-GlcGalHyl-COL15A1(1212-1388), 3x4Hyp-3Hyp-COL15A1(1212-1388), 3x4Hyp-GalHyl-COL15A1(1213-1388), 3x4Hyp-5Hyl-COL15A1(1212-1388), 3x4Hyp-GlcGalHyl-COL15A1(1213-1388), GalHyl-COL15A1(1213-1388), 5Hyl-COL15A1(1213-1388), GlcGalHyl-COL15A1(1213-1388), 3x4Hyp-COL15A1(1213-1388), COL15A1(1213-1388)
  3x4Hyp-3Hyp-GalHyl-COL15A1(1212-1388): with 3 x (2S,4R)-4-hydroxyproline, (2S,3S)-3-hydroxyproline, O5-galactosyl-L-hydroxylysine
  3x4Hyp-3Hyp-5Hyl-COL15A1(1212-1388): with 3 x (2S,4R)-4-hydroxyproline, (2S,3S)-3-hydroxyproline, (2S,5R)-5-hydroxylysine
  3x4Hyp-3Hyp-GlcGalHyl-COL15A1(1212-1388): with 3 x (2S,4R)-4-hydroxyproline, (2S,3S)-3-hydroxyproline, O5-glucosylgalactosyl-L-hydroxylysine
  3x4Hyp-3Hyp-COL15A1(1212-1388): with 3 x (2S,4R)-4-hydroxyproline, (2S,3S)-3-hydroxyproline
  3x4Hyp-GalHyl-COL15A1(1213-1388): with 3 x (2S,4R)-4-hydroxyproline, O5-galactosyl-L-hydroxylysine
  3x4Hyp-5Hyl-COL15A1(1212-1388): with 3 x (2S,4R)-4-hydroxyproline, (2S,5R)-5-hydroxylysine
  3x4Hyp-GlcGalHyl-COL15A1(1213-1388): with 3 x (2S,4R)-4-hydroxyproline, O5-glucosylgalactosyl-L-hydroxylysine
  GalHyl-COL15A1(1213-1388): with O5-galactosyl-L-hydroxylysine
  5Hyl-COL15A1(1213-1388): with (2S,5R)-5-hydroxylysine
  GlcGalHyl-COL15A1(1213-1388): with O5-glucosylgalactosyl-L-hydroxylysine
  3x4Hyp-COL15A1(1213-1388): with 3 x (2S,4R)-4-hydroxyproline
Evidence (PubMed): 20040604, 15684329, 9176399, 10049780, 20847313, 10966814, 17355226, 20980607

32. Collagen type XXV ectomain shedding
Equation: Collagen type XXV [plasma membrane] → 3 Collagen alpha-1(XXV) ectodomains [extracellular region] + Cleaved collagen type XXV [plasma membrane]
Enzyme or catalyst: Furin [plasma membrane], serine-type endopeptidase activity (EC 3.4.21.-)
Identified as a component of amyloid plaques in Alzheimer's brain, the ectodomain of type XXV collagen (known as CLAC) is released by furin convertase activity (Hashimoto et al. 2002). The presence of CLAC leads to Abeta fibril bundles that have an increased resistance to proteases (Söderberg et al. 2005).
Where:
  Collagen type XXV = complex of 3 Collagen alpha-1(XXV) chains
  Collagen alpha-1(XXV) chains = any of 3x4Hyp-3Hyp-GalHyl-COL25A1(1-654), 3x4Hyp-3Hyp-5Hyl-COL25A1(1-654), 3x4Hyp-3Hyp-GlcGalHyl-COL25A1(1-654), 3x4Hyp-3Hyp-COL25A1(1-654), 3x4Hyp-GalHyl-COL25A1(1-654), 3x4Hyp-5Hyl-COL25A1(1-654), 3x4Hyp-GlcGalHyl-COL25A1(1-654), 3x4Hyp-COL25A1(1-654), GalHyl-COL25A1(1-654), 5Hyl-COL25A1(1-654), COL26A1, GlcGalHyl-COL25A1(1-654)
  3x4Hyp-3Hyp-GalHyl-COL25A1(1-654): with 3 x (2S,4R)-4-hydroxyproline, (2S,3S)-3-hydroxyproline, O5-galactosyl-L-hydroxylysine
  3x4Hyp-3Hyp-5Hyl-COL25A1(1-654): with 3 x (2S,4R)-4-hydroxyproline, (2S,3S)-3-hydroxyproline, (2S,5R)-5-hydroxylysine
  3x4Hyp-3Hyp-GlcGalHyl-COL25A1(1-654): with 3 x (2S,4R)-4-hydroxyproline, (2S,3S)-3-hydroxyproline, O5-glucosylgalactosyl-L-hydroxylysine
  3x4Hyp-3Hyp-COL25A1(1-654): with 3 x (2S,4R)-4-hydroxyproline, (2S,3S)-3-hydroxyproline
  3x4Hyp-GalHyl-COL25A1(1-654): with 3 x (2S,4R)-4-hydroxyproline, O5-galactosyl-L-hydroxylysine
  3x4Hyp-5Hyl-COL25A1(1-654): with 3 x (2S,4R)-4-hydroxyproline, (2S,5R)-5-hydroxylysine
  3x4Hyp-GlcGalHyl-COL25A1(1-654): with 3 x (2S,4R)-4-hydroxyproline, O5-glucosylgalactosyl-L-hydroxylysine
  3x4Hyp-COL25A1(1-654): with 3 x (2S,4R)-4-hydroxyproline
  GalHyl-COL25A1(1-654): with O5-galactosyl-L-hydroxylysine
  5Hyl-COL25A1(1-654): with (2S,5R)-5-hydroxylysine
  GlcGalHyl-COL25A1(1-654): with O5-glucosylgalactosyl-L-hydroxylysine
  Collagen alpha-1(XXV) ectodomains = any of 3x4Hyp-3Hyp-GalHyl-COL25A1(?-654), 3x4Hyp-3Hyp-5Hyl-COL25A1(?-654), 3x4Hyp-3Hyp-GlcGalHyl-COL25A1(?-654), 3x4Hyp-3Hyp-COL25A1(?-654), 3x4Hyp-GalHyl-COL25A1(?-654), 3x4Hyp-5Hyl-COL25A1(?-654), 3x4Hyp-GlcGalHyl-COL25A1(?-654), 3x4Hyp-COL25A1(?-654), GalHyl-COL25A1(?-654), 5Hyl-COL25A1(?-654), GlcGalHyl-COL25A1(?-654), COL25A1(?-654)
  3x4Hyp-3Hyp-GalHyl-COL25A1(?-654): with 3 x (2S,4R)-4-hydroxyproline, (2S,3S)-3-hydroxyproline, O5-galactosyl-L-hydroxylysine
  3x4Hyp-3Hyp-5Hyl-COL25A1(?-654): with 3 x (2S,4R)-4-hydroxyproline, (2S,3S)-3-hydroxyproline, (2S,5R)-5-hydroxylysine
  3x4Hyp-3Hyp-GlcGalHyl-COL25A1(?-654): with 3 x (2S,4R)-4-hydroxyproline, (2S,3S)-3-hydroxyproline, O5-glucosylgalactosyl-L-hydroxylysine
  3x4Hyp-3Hyp-COL25A1(?-654): with 3 x (2S,4R)-4-hydroxyproline, (2S,3S)-3-hydroxyproline
  3x4Hyp-GalHyl-COL25A1(?-654): with 3 x (2S,4R)-4-hydroxyproline, O5-galactosyl-L-hydroxylysine
  3x4Hyp-5Hyl-COL25A1(?-654): with 3 x (2S,4R)-4-hydroxyproline, (2S,5R)-5-hydroxylysine
  3x4Hyp-GlcGalHyl-COL25A1(?-654): with 3 x (2S,4R)-4-hydroxyproline, O5-glucosylgalactosyl-L-hydroxylysine
  3x4Hyp-COL25A1(?-654): with 3 x (2S,4R)-4-hydroxyproline
  GalHyl-COL25A1(?-654): with O5-galactosyl-L-hydroxylysine
  5Hyl-COL25A1(?-654): with (2S,5R)-5-hydroxylysine
  GlcGalHyl-COL25A1(?-654): with O5-glucosylgalactosyl-L-hydroxylysine
  Cleaved collagen type XXV = complex of 3 Cleaved collagen alpha-1(XXV) chains
  Cleaved collagen alpha-1(XXV) chains = any of 3x4Hyp-3Hyp-GalHyl-COL25A1(1-?), 3x4Hyp-3Hyp-5Hyl-COL25A1(1-?), 3x4Hyp-3Hyp-GlcGalHyl-COL25A1(1-?), 3x4Hyp-3Hyp-COL25A1(1-?), 3x4Hyp-GalHyl-COL25A1(1-?), 3x4Hyp-5Hyl-COL25A1(1-?), 3x4Hyp-GlcGalHyl-COL25A1(1-?), 3x4Hyp-COL25A1(1-?), GalHyl-COL25A1(1-?), 5Hyl-COL25A1(1-?), GlcGalHyl-COL25A1(1-?), COL25A1(1-?)
  3x4Hyp-3Hyp-GalHyl-COL25A1(1-?): with 3 x (2S,4R)-4-hydroxyproline, (2S,3S)-3-hydroxyproline, O5-galactosyl-L-hydroxylysine
  3x4Hyp-3Hyp-5Hyl-COL25A1(1-?): with 3 x (2S,4R)-4-hydroxyproline, (2S,3S)-3-hydroxyproline, (2S,5R)-5-hydroxylysine
  3x4Hyp-3Hyp-GlcGalHyl-COL25A1(1-?): with 3 x (2S,4R)-4-hydroxyproline, (2S,3S)-3-hydroxyproline, O5-glucosylgalactosyl-L-hydroxylysine
  3x4Hyp-3Hyp-COL25A1(1-?): with 3 x (2S,4R)-4-hydroxyproline, (2S,3S)-3-hydroxyproline
  3x4Hyp-GalHyl-COL25A1(1-?): with 3 x (2S,4R)-4-hydroxyproline, O5-galactosyl-L-hydroxylysine
  3x4Hyp-5Hyl-COL25A1(1-?): with 3 x (2S,4R)-4-hydroxyproline, (2S,5R)-5-hydroxylysine
  3x4Hyp-GlcGalHyl-COL25A1(1-?): with 3 x (2S,4R)-4-hydroxyproline, O5-glucosylgalactosyl-L-hydroxylysine
  3x4Hyp-COL25A1(1-?): with 3 x (2S,4R)-4-hydroxyproline
  GalHyl-COL25A1(1-?): with O5-galactosyl-L-hydroxylysine
  5Hyl-COL25A1(1-?): with (2S,5R)-5-hydroxylysine
  GlcGalHyl-COL25A1(1-?): with O5-glucosylgalactosyl-L-hydroxylysine
Evidence (PubMed): 11927537, 15853808, 15615705

33. PXLP-K278-PHYKPL tetramer hydrolyses 5PHL
Equation: H2O + 5PHL → NH4+ + Pi + 2AMAS
Location: mitochondrial matrix
Enzyme or catalyst: PHYKPL tetramer, lyase activity (EC 4)
In mitochondria, ethanolamine-phosphate phospho-lyase and 5-phosphohydroxy-L-lysine phospho-lyase (ETNPPL and PHYKPL respectively) are two closely related pyridoxal-phosphate-dependent, homotetrameric ammoniophospholyases that hydrolyse phosphoethanolamine (PETA) and 5-phosphohydroxylysine (5PHL) respectively (Veiga-da-Cunha et al. 2012). PETA is a component and a precursor of phospholipids whereas 5PHL is a breakdown product of collagen. ETNPPL utilises one pyridoxal 5'-phosphate (PXLP) as cofactor per subunit.
Where:
  5PHL = erythro-5-phosphonatoooxy-L-lysinium(1-)
  2AMAS = L-allysine zwitterion
  PHYKPL tetramer = complex of 4 PXLP-K278-PHYKPL
  PXLP-K278-PHYKPL: with N6-pyridoxal phosphate-L-lysine at 278
Evidence (PubMed): 22241472
Follows, from another pathway: HYKK phosphorylates 5HLYS (in Lysine catabolism)
Leads on, in another pathway, to: alpha-aminoadipoate semialdehyde + NAD+ => alpha-aminoadipate + NADH + H+ (in Lysine catabolism)